Category: NME/NM23 family
Organism: Homo sapiens
Source: HGNC, mainclass

Members (9):
1. NME1, NME2, NME3, NME4, NME5, NME6, NME7, NME8, NME9